Automatic matches of the figure's words to Homo sapiens gene names (unchecked): MTHFD1, AHCYL1, DNMT1, MTR, MAT2B, DHFR, SHMT1, TYMS, SHMT2, MTHFR

Caption: Results from a transcriptomic analysis of the OCM: Downregulated genes were, dependening on their level colored in green, upregulated in red. The analyzed cell lines are from the left to the right: U2OS osteosarcoma treated with ibandronate and simvastatin; PC-3 prostate cancer cells treated with ibandronate. The labels are the actual gene names according to the NCBI gene database. Abbreviations: MTHFD, methylenetetrahydrofolate dehydrogenase; MTHFR, methylenetetrahydrofolate reductase; DHFR, dihydrofolate reductase; TYMS, thymidylate synthetase; SHMT, serine hydroxymethyltransferase; AHCYL1, adenosylhomocysteinase-like 1; MTR, 5-methyltetrahydrofolate-homocysteine methyltransferase; DNMT1, DNA (cytosine-5-)-methyltransferase 1; MAT2B, methionine adenosyltransferase II, beta.
Paper: Inhibition of the mevalonate pathway affects epigenetic regulation in cancer cells. Heidrun Karlic, et al. Cancer Genet. 2015 May;208(5):241-252. PMC4503872, F3
Pathway figure: Results from a transcriptomic analysis of the OCM: Downregulated genes were, dependening on their level colored in green, upregulated in red
